Murein Biosynthesis in Escherichia coli str. K-12 substr. MG1655
Subsystem of iML1515, a genome-scale metabolic model of Escherichia coli str. K-12 substr. MG1655. It holds 15 reactions and 19 genes.

1. Murein polymerizing transglycosylase
   2 Undecaprenyl-diphospho-N-acetylmuramoyl-(N-acetylglucosamine)-L-ala-D-glu-meso-2,6-diaminopimeloyl-D-ala-D-ala [cytosol] → 2 H+ [cytosol] + Two linked disacharide pentapeptide murein units (uncrosslinked, middle of chain) [periplasm] + 2 Undecaprenyl diphosphate [cytosol]
   Genes: (murJ [b1069] and ftsW [b0089] and mtgA [b3208]) or (mrcA [b3396] and murJ [b1069] and ftsW [b0089]) or (pbpC [b2519] and murJ [b1069] and ftsW [b0089]) or (mrcB [b0149] and murJ [b1069] and ftsW [b0089])

2. Murein polymerizing transglycosylase 2 (three linked units)
   Two linked disacharide pentapeptide murein units (uncrosslinked, middle of chain) [periplasm] + Undecaprenyl-diphospho-N-acetylmuramoyl-(N-acetylglucosamine)-L-ala-D-glu-meso-2,6-diaminopimeloyl-D-ala-D-ala [cytosol] → H+ [cytosol] + Three linked disacharide pentapeptide murein units (uncrosslinked, middle of chain) [periplasm] + Undecaprenyl diphosphate [cytosol]
   Genes: (mrcB [b0149] and murJ [b1069] and ftsW [b0089]) or (murJ [b1069] and ftsW [b0089] and mtgA [b3208]) or (mrcA [b3396] and murJ [b1069] and ftsW [b0089]) or (pbpC [b2519] and murJ [b1069] and ftsW [b0089])

3. Murein crosslinking transpeptidase 1A:(A2pm->D-ala) (periplasm)
   Three linked disacharide pentapeptide murein units (uncrosslinked, middle of chain) → 2 D-Alanine + Three disacharide linked murein units (pentapeptide crosslinked tetrapeptide (A2pm->D-ala) tetrapeptide corsslinked tetrapeptide (A2pm->D-ala)) (middle of chain)  (periplasm)
   Genes: (mrdA [b0635] and ftsI [b0084] and mrcA [b3396]) or (mrdA [b0635] and ftsI [b0084] and mrcB [b0149])

4. Murein D,D-carboxypeptidase (murein5px4px4p) (periplasm), EC 3.4.16.4
   H2O + Three disacharide linked murein units (pentapeptide crosslinked tetrapeptide (A2pm->D-ala) tetrapeptide corsslinked tetrapeptide (A2pm->D-ala)) (middle of chain) → D-Alanine + Three disacharide linked murein units (tetrapeptide crosslinked tetrapeptide (A2pm->D-ala) & tetrapeptide corsslinked tetrapeptide (A2pm->D-ala)) (middle of chain)  (periplasm)
   Genes: dacA [b0632] or dacB [b3182] or dacC [b0839] or dacD [b2010] or yfeW [b2430] or ampH [b0376]

5. Murein crosslinking transpeptidase 1A:(A2pm->D-ala) (periplasm)
   Two linked disacharide pentapeptide murein units (uncrosslinked, middle of chain) → D-Alanine + Two disacharide linked murein units, pentapeptide crosslinked tetrapeptide (A2pm->D-ala) (middle of chain)  (periplasm)
   Genes: (mrdA [b0635] and ftsI [b0084] and mrcA [b3396]) or (mrdA [b0635] and ftsI [b0084] and mrcB [b0149])

6. Murein D,D-carboxypeptidase (murein5px4p) (periplasm), EC 3.4.16.4
   H2O + Two disacharide linked murein units, pentapeptide crosslinked tetrapeptide (A2pm->D-ala) (middle of chain) → D-Alanine + Two disacharide linked murein units, tetrapeptide corsslinked tetrapeptide (A2pm->D-ala) (middle of chain)  (periplasm)
   Genes: dacA [b0632] or dacB [b3182] or dacC [b0839] or dacD [b2010] or ampH [b0376] or yfeW [b2430]

7. Murein L,D-carboxypeptidase (murein5px4p) (periplasm), EC 3.4.17.13
   H2O + Two disacharide linked murein units, pentapeptide crosslinked tetrapeptide (A2pm->D-ala) (middle of chain) → D-Alanyl-D-alanine + Two disacharide linked murein units, tripeptide crosslinked tetrapeptide (A2pm->D-ala) (middle of chain)  (periplasm)
   Genes: ldtD [b0925] or ldtA [b1990] or ldtC [b1113] or ldtE [b1678] or ldtB [b0819]

8. Murein crosslinking transpeptidase 1B:(A2pm->A2pm) (periplasm)
   Two linked disacharide pentapeptide murein units (uncrosslinked, middle of chain) → D-Alanyl-D-alanine + Two disacharide linked murein units, pentapeptide corsslinked tripeptide (A2pm->A2pm) (middle of chain)  (periplasm)
   Genes: ldtE [b1678] or ldtD [b0925]

9. Murein L,D-carboxypeptidase (murein5px3p) (periplasm), EC 3.4.17.13
   H2O + Two disacharide linked murein units, pentapeptide corsslinked tripeptide (A2pm->A2pm) (middle of chain) → D-Alanyl-D-alanine + Two disacharide linked murein units, tripeptide crosslinked tripeptide (A2pm->A2pm) (middle of chain)  (periplasm)
   Genes: ldtD [b0925] or ldtA [b1990] or ldtC [b1113] or ldtE [b1678] or ldtB [b0819]

10. Murein D,D-carboxypeptidase (murein5p5p) (periplasm), EC 3.4.16.4
   H2O + Two linked disacharide pentapeptide murein units (uncrosslinked, middle of chain) → D-Alanine + Two linked disacharide pentapeptide and tetrapeptide murein units (uncrosslinked, middle of chain)  (periplasm)
   Genes: dacA [b0632] or dacB [b3182] or dacC [b0839] or dacD [b2010] or yfeW [b2430] or ampH [b0376]

11. Murein D,D-carboxypeptidase (murein5p4p) (periplasm), EC 3.4.16.4
   H2O + Two linked disacharide pentapeptide and tetrapeptide murein units (uncrosslinked, middle of chain) → D-Alanine + Two linked disacharide tetrapeptide murein units (uncrosslinked, middle of chain)  (periplasm)
   Genes: dacA [b0632] or dacB [b3182] or dacC [b0839] or dacD [b2010] or yfeW [b2430] or ampH [b0376]

12. Murein L,D-carboxypeptidase (murein4p4p) (periplasm), EC 3.4.17.13
   H2O + Two linked disacharide tetrapeptide murein units (uncrosslinked, middle of chain) → D-Alanine + Two linked disacharide tetrapeptide and tripeptide murein units (uncrosslinked, middle of chain)  (periplasm)
   Genes: ldtD [b0925] or ldtA [b1990] or ldtC [b1113] or ldtE [b1678] or ldtB [b0819]

13. Murein L,D-carboxypeptidase (murein4p3p) (periplasm), EC 3.4.17.13
   H2O + Two linked disacharide tetrapeptide and tripeptide murein units (uncrosslinked, middle of chain) → D-Alanine + Two linked disacharide tripeptide murein units (uncrosslinked, middle of chain)  (periplasm)
   Genes: ldtC [b1113] or ldtB [b0819] or ldtA [b1990] or ldtE [b1678] or ldtD [b0925]

14. Murein L,D-carboxypeptidase (murein5p5p) (periplasm), EC 3.4.17.13
   H2O + Two linked disacharide pentapeptide murein units (uncrosslinked, middle of chain) → D-Alanyl-D-alanine + Two linked disacharide pentapeptide and tripeptide murein units (uncrosslinked, middle of chain)  (periplasm)
   Genes: ldtC [b1113] or ldtE [b1678] or ldtB [b0819] or ldtD [b0925] or ldtA [b1990]

15. Murein D,D-carboxypeptidase (murein5p3p) (periplasm), EC 3.4.16.4
   H2O + Two linked disacharide pentapeptide and tripeptide murein units (uncrosslinked, middle of chain) → D-Alanine + Two linked disacharide tetrapeptide and tripeptide murein units (uncrosslinked, middle of chain)  (periplasm)
   Genes: dacA [b0632] or dacB [b3182] or dacC [b0839] or dacD [b2010] or yfeW [b2430] or ampH [b0376]

Genes: dacA, dacB, dacC, dacD, ampH, yfeW, murJ, ftsW, mtgA, mrcA, pbpC, mrcB, mrdA, ftsI, ldtE, ldtD, ldtC, ldtB, ldtA